Gene set: LEGNAIOLI_TOC1-2_UP
Species: Arabidopsis thaliana
Database: PlantGSEA
Description: Upregulated in toc1-2 samples (Table S2 PubmedID:19816401)

Despite our increasing knowledge on the transcriptional networks connecting abscisic acid (ABA) signalling with the circadian clock, the molecular nodes in which both pathways converge to translate the environmental information into a physiological response are not known. Here, we provide evidence of a feedback mechanism linking the circadian clock with plant responses to drought. A key clock component (TOC1, timing of CAB expression 1) binds to the promoter of the ABA-related gene (ABAR/CHLH/GUN5) and controls its circadian expression. TOC1 is in turn acutely induced by ABA and this induction advances the phase of TOC1 binding and modulates ABAR circadian expression. Moreover, the gated induction of TOC1 by ABA is abolished in ABAR RNAi plants suggesting that the reciprocal regulation between ABAR and TOC1 expression is important for sensitized ABA activity. Genetic studies with TOC1 and ABAR over-expressing and RNAi plants showed defective responses to drought, which support the notion that clock-dependent gating of ABA function is important for cellular homeostasis under dry environments
Authors: Liming Lai and Xijin Ge
Collection: Literature

Genes (98):
- AT1G13340 (Regulator of Vps4 activity in the MVB pathway protein)
- AT3G18250 (Putative membrane lipoprotein)
- PP2-B7 (phloem protein 2-B7)
- AT5G38910 (RmlC-like cupins superfamily protein)
- AT4G12490 (Bifunctional inhibitor/lipid-transfer protein/seed storage 2S albumin superfamily protein)
- EARLI1 (Bifunctional inhibitor/lipid-transfer protein/seed storage 2S albumin superfamily protein)
- CYTC-2 (cytochrome c-2)
- CYP82C4 (cytochrome P450, family 82, subfamily C, polypeptide 4)
- PIF4 (phytochrome interacting factor 4)
- LCR67 (low-molecular-weight cysteine-rich 67)
- GBSS1 (UDP-Glycosyltransferase superfamily protein)
- AT3G30220 (uncharacterized protein)
- GSTF12 (glutathione S-transferase phi 12)
- AT5G64120 (Peroxidase superfamily protein)
- PDF1.2 (plant defensin 1.2)
- AT1G73600 (S-adenosyl-L-methionine-dependent methyltransferases superfamily protein)
- JAC1 (J-domain protein required for chloroplast accumulation response 1)
- AZI1 (azelaic acid induced 1)
- AT2G34610 (cotton fiber protein)
- AT3G29765 (General transcription factor 2-related zinc finger protein)
- AT2G19440 (O-Glycosyl hydrolases family 17 protein)
- CNGC12 (cyclic nucleotide-gated channel 12)
- CCA1 (circadian clock associated 1)
- PRR9 (pseudo-response regulator 9)
- AT2G30810 (Gibberellin-regulated family protein)
- AT4G13010 (Oxidoreductase, zinc-binding dehydrogenase family protein)
- AT4G24380 (dihydrofolate reductase)
- ABCF5 (general control non-repressible 5)
- UF3GT (UDP-glucose:flavonoid 3-o-glucosyltransferase)
- AO (L-aspartate oxidase)
- AT2G20670 (sugar phosphate exchanger, putative (DUF506))
- AT5G22545 (uncharacterized protein)
- AT2G28780 (P-hydroxybenzoic acid efflux pump subunit)
- ABA1 (zeaxanthin epoxidase (ZEP) (ABA1))
- OPCL1 (OPC-8:0 CoA ligase1)
- AT1G22410 (Class-II DAHP synthetase family protein)
- BLH6 (BEL1-like homeodomain 6)
- UMAMIT14 (nodulin MtN21 /EamA-like transporter family protein)
- BBX28 (B-box type zinc finger family protein)
- LHCB3 (light-harvesting chlorophyll B-binding protein 3)
- GATA17 (GATA transcription factor 17)
- GUN5 (magnesium-chelatase subunit chlH, chloroplast, putative / Mg-protoporphyrin IX chelatase, putative (CHLH))
- RLP23 (receptor like protein 23)
- AT3G13950 (ankyrin)
- ABCI8 (ATP binding cassette protein 1)
- AT2G29360 (NAD(P)-binding Rossmann-fold superfamily protein)
- AT2G23270 (uncharacterized protein)
- AT5G44570 (uncharacterized protein)
- AT3G51660 (Tautomerase/MIF superfamily protein)
- CYP71A13 (cytochrome P450 family 71 polypeptide)
- AT3G29970 (B12D protein)
- LHCB2.2 (photosystem II light harvesting complex protein 2.2)
- LHB1B1 (light-harvesting chlorophyll-protein complex II subunit B1)
- AT1G07700 (Thioredoxin superfamily protein)
- AT5G43570 (Serine protease inhibitor, potato inhibitor I-type family protein)
- GSTU10 (glutathione S-transferase TAU 10)
- PR5 (pathogenesis-related protein 5)
- COR15A (cold-regulated 15a)
- AT5G15725 (uncharacterized protein)
- BZO2H3 (bZIP transcription factor family protein)
- AT3G28580 (P-loop containing nucleoside triphosphate hydrolases superfamily protein)
- ABCB26 (transporter associated with antigen processing protein 1)
- PAD3 (Cytochrome P450 superfamily protein)
- PHT4;1 (phosphate transporter 4;1)
- LHCA1 (chlorophyll a-b binding protein 6)
- STO (B-box zinc finger family protein)
- SULTR3;1 (sulfate transporter 3;1)
- AT5G06980 (uncharacterized protein)
- NATA1 (Acyl-CoA N-acyltransferases (NAT) superfamily protein)
- FLOT1 (SPFH/Band 7/PHB domain-containing membrane-associated protein family)
- AT1G80130 (Tetratricopeptide repeat (TPR)-like superfamily protein)
- AT3G30200 (Plant transposase (Ptta/En/Spm family))
- AT4G24110 (NADP-specific glutamate dehydrogenase)
- AT2G19050 (GDSL-like Lipase/Acylhydrolase superfamily protein)
- LECRKA4.1 (lectin receptor kinase a4.1)
- AT3G09450 (fusaric acid resistance family protein)
- XBAT34 (uncharacterized protein)
- AT5G18990 (Pectin lyase-like superfamily protein)
- CYP71A12 (cytochrome P450 family 71 polypeptide)
- CNGC11 (cyclic nucleotide-gated channels)
- MEE3 (Homeodomain-like superfamily protein)
- PCR1 (PLANT CADMIUM RESISTANCE 1)
- AT1G56060 (cysteine-rich/transmembrane domain protein B)
- AT5G20190 (Tetratricopeptide repeat (TPR)-like superfamily protein)
- AT5G20180 (Ribosomal protein L36)
- AT2G21045 (Rhodanese/Cell cycle control phosphatase superfamily protein)
- LHCB2.3 (photosystem II light harvesting complex protein 2.3)
- MYB121 (myb domain protein 121)
- AT3G01060 (lysine-tRNA ligase)
- AT5G43910 (pfkB-like carbohydrate kinase family protein)
- UMAMIT29 (nodulin MtN21 /EamA-like transporter family protein)
- AT5G48540 (receptor-like protein kinase-related family protein)
- AT1G09932 (Phosphoglycerate mutase family protein)
- BBX16 (B-box type zinc finger protein with CCT domain-containing protein)
- AT4G34150 (Calcium-dependent lipid-binding (CaLB domain) family protein)
- AT1G26380 (FAD-binding Berberine family protein)
- AT1G61480 (S-locus lectin protein kinase family protein)
- UMAMIT17 (nodulin MtN21 /EamA-like transporter family protein)
